Tromethamol, sodium chloride and potassium chloride
KEGG drug D04981
Also called: Tham Set (TN)

Properties:
  Component: Tromethamol, Sodium chloride, Potassium chloride

Efficacy:
  Anti-acidosis

Classification:
  Therapeutic category of drugs in Japan > 3  Agents affecting metabolism > 33  Blood and body fluid agents > 339  Miscellaneous > 3399  Others

Comment:
  Water for injection (for dilution) and Glacial acetic acid (for correction liquid)
  Therapeutic category: 3399
  Product: D04981<JP>

Cross-references:
  PubChem: 17398243
